ADAR: innate immunity interactions
Curated in InnateDB. Organism: Homo sapiens.

ADAR physically associates with ADAR (physical association; ADAR as self, ADAR as self). affinity chromatography technology, epithelial cell, ovary, PMID 17428802
BMI1 interacts with ADAR (physical association). coimmunoprecipitation, epithelial cell, prostate gland, PMID 24457600; affinity chromatography technology, PMID 24457600
EED interacts with ADAR (physical association). anti bait coimmunoprecipitation, epithelial cell, prostate gland, PMID 24457600; affinity chromatography technology, PMID 24457600
EGR1 interacts with ADAR (physical association; ADAR dna). chromatin immunoprecipitation assay, prostate cancer cell line, PMID 19032775
EZH2 interacts with ADAR (physical association). anti bait coimmunoprecipitation, epithelial cell, prostate gland, PMID 24457600; affinity chromatography technology, PMID 24457600
RNF2 interacts with ADAR (physical association). anti bait coimmunoprecipitation, epithelial cell, prostate gland, PMID 24457600; affinity chromatography technology, PMID 24457600
STAT1 interacts with ADAR (physical association; ADAR dna). chromatin immunoprecipitation assay, fibroblast, fibrosarcoma cell line, PMID 26335850
STAT2 interacts with ADAR (physical association; ADAR dna). chromatin immunoprecipitation assay, fibroblast, fibrosarcoma cell line, PMID 26335850
SUZ12 interacts with ADAR (physical association). anti bait coimmunoprecipitation, epithelial cell, prostate gland, PMID 24457600; affinity chromatography technology, PMID 24457600